IL-1R1/MYD88/Traf6 (Interleukin1-iInterleukin1 receptor1-MYD88 traf6 complex)
Signalling relations curated in SPIKE. Organism: Homo sapiens.
MOLECULAR AND CELLULAR BIOLOGY, Jan. 2006, p. 140-154 Vol. 26, No. 1

Complex with members: IL1, IL1R1, MYD88, TRAF6
Downstream: IL-1R1/MYD88/Traf6 activates (+) IKK by indirect, acting on IKBKB [Li 2006, PMID 16354686]